3-Oxocholest-4,24-dien-26-oyl-CoA + H2O <=> 24-Hydroxy-3-oxocholest-4-en-26-oyl-CoA
KEGG reaction R13465

## Equation
3-Oxocholest-4,24-dien-26-oyl-CoA + H2O <=> 24-Hydroxy-3-oxocholest-4-en-26-oyl-CoA

## Compounds
* H2O (C00001, H2O)
* 3-Oxocholest-4,24-dien-26-oyl-CoA (C23010, C48H74N7O18P3S)
* 24-Hydroxy-3-oxocholest-4-en-26-oyl-CoA (C23012, C48H76N7O19P3S)
